glycine cleavage

Organisms with evidence: Pisum sativum
Source: PlantCyc 17.0

Reactions in order:
1. glycine + a [glycine-cleavage complex H protein] N6-[(R)-lipoyl]-L-lysine + H+ <=> a [glycine-cleavage complex H protein] N6-aminomethyldihydrolipoyl-L-lysine + CO2 (EC 1.4.4.2; GCVP-RXN)
   no enzyme is linked to this step in the database
   follows step 3
2. a [glycine-cleavage complex H protein] N6-aminomethyldihydrolipoyl-L-lysine + a tetrahydrofolate <=> a [glycine-cleavage complex H protein] N6-dihydrolipoyl-L-lysine + a 5,10-methylenetetrahydrofolate + ammonium (EC 2.1.2.10; GCVT-RXN)
   no enzyme is linked to this step in the database
3. a [glycine-cleavage complex H protein] N6-dihydrolipoyl-L-lysine + NAD+ <=> a [glycine-cleavage complex H protein] N6-[(R)-lipoyl]-L-lysine + NADH + H+ (EC 1.8.1.4; RXN-8629)
   enzyme: dihydrolipoyl dehydrogenase [Arabidopsis thaliana], encoded by AT1G48030; evidence: PMID 23961884, 1541297, 11598235

Genes (1): AT1G48030

Identifier: GLYCLEAV-PWY
Pathway class: Glycine Degradation
Expected taxonomic range: Archaea; Eukaryota; Bacteria
References: PMID 6790577, 6469978, 11286922, 9655933, 12411477, 11752427, 12795594, 15791207, 6402507, 3080433, 11495998, 15272174, 8655478, 12702322, 16450403, 16051266, 9934985, 10806386

Summary:
General Background 2-oxo acid dehydrogenase complexes convert 2-oxo acids to the corresponding acyl-CoA derivatives and produce NADH and CO2 in an irreversible reaction. Five members of this family are known at present, including the pyruvate dehydrogenase complex (PDHC), the 2-oxoglutarate dehydrogenase complex (OGDHC), the branched-chain α-keto acid dehydrogenase complex (BCDHC), the glycine cleavage complex (GDHC - this pathway), and the acetoin dehydrogenase complex (ADHC). They all function at strategic points in (usually aerobic) catabolic pathways and are subject to stringent control [PMID 9655933]. With the exception of GDHC, the 2-oxo acid dehydrogenase complexes share a common structure. They consist of three main components, namely a 2-oxo acid dehydrogenase (E1), a dihydrolipoamide acyltransferase (E2), and dihydrolipoamide dehydrogenase (E3). In Gram-positive bacteria and mitochondria, the E1 component is a heterodimer composed of two subunits, while in Gram-negative bacteria it is made of a single type of subunit. In all cases described so far, many copies of each subunit assemble to form the full complex. For example, the Escherichia coli K-12 pyruvate dehydrogenase comprises 24, 24, and 12 units of the E1, E2, and E3 components, respectively. The core of the complex is made of either 24 (Gram-negative bacteria) or 60 (mitochondria) E2 units, which contain the lipoyl active site in the form of lipoyllysine, as well as binding sites for the other two subunits. E1, which contains a thiamine diphosphate cofactor, catalyzes the binding of the 2-oxo acid to the lipoyl group of E2, which then transfers an acyl group (the nature of the acyl group depends on the particular enzyme) to coenzyme A, forming an acyl-CoA. During this transfer, the lipoyl group is reduced to dihydrolipoyl. E3 then transfers the protons to NAD, forming NADH and restoring the dihydrolipoyllysine group back to lipoyllysine. Cryoelectron microscopy of PDHC from Geobacillus stearothermophilus [PMID 12411477] and ox kidney [PMID 11752427] has revealed that the E2 inner core is surrounded by an outer shell of E1 and E3 components, with the lipoyl domains confined to the annular space between them where they must make successive journeys between the three types of active sites (E1-E3), which are physically far apart [PMID 12795594]. About This Pathway In eukaryotes the mitochondrial glycine cleavage complex (glycine decarboxylase complex) is a loosely-associated multienzyme complex that catalyzes the oxidative cleavage of glycine to carbon dioxide, ammonia, and a methylene group, in a multistep reaction (in [PMID 15791207]). The methylene group, carried by 5,10-methylenetetrahydropteroyl mono-L-glutamate, enters cellular one-carbon metabolism. In mammals, it is the primary pathway for glycine catabolism [PMID 6402507]. The glycine cleavage complex is composed of four different proteins: the P-protein (EC 1.4.4.2, glycine dehydrogenase (aminomethyl-transferring)); the T-protein (EC 2.1.2.10, aminomethyltransferase); the L-protein (EC 1.8.1.4, dihydrolipoyl dehydrogenase); and the H-protein (lipoyl-carrier protein, a non-enzyme that contains a lipoyl group that interacts successively with the three other components of the complex during the enzymatic reactions. The L-protein (also known as the E3 component) also participates in the pyruvate decarboxylation to acetyl CoA, the 2-oxoglutarate decarboxylation to succinyl-CoA, and the 2-oxoisovalerate decarboxylation to isobutanoyl-CoA multienzyme systems. In plants, this complex is known as the glycine decarboxylase complex and functions in photorespiration. Its components from the mitochondria of Pisum sativum (pea) leaf have been extensively studied [PMID 3080433] and reviewed in [PMID 11286922]. In vertebrates, the components of the glycine cleavage complex from Gallus gallus (chicken) have been well studied [PMID 1993704, 1526969, 1993703]. The glycine cleavage complex is also present in bacteria as shown here for the Escherichia coli glycine cleavage system [PMID 11495998]. In addition, components of the glycine cleavage complex have been characterized in archaea including the T-protein from Pyrococcus horikoshii [PMID 15272174] and the L-protein from halophilic archaebacteria [PMID 6426463, 8655478] (although the role of the L-protein in glycine metabolism in halophiles is unclear [PMID 8655478]). In yeast, studies have been done on the regulation of genes encoding components of the glycine cleavage complex [PMID 12702322]. In humans, non-ketotic hyperglycinemia results from deficiency-causing mutations in the genes encoding P-protein, or T-protein. This autosomal recessively inherited disorder results in accumulation of large amounts of glycine in body fluids such as plasma and cerebrospinal fluid, causing severe neurological symptoms [PMID 16450403] and in [PMID 16051266]. Mutations in gene DLD that encodes L-protein can result in lipoamide dehydrogenase deficiency, a disease with multiple physiological symptoms and significant morbidity [PMID 9934985]. Crystal structures of the components of the glycine cleavage complex have been determined from plant, animal, and bacterial sources. References include: P-protein [PMID 15791207], T-protein [PMID 15272174, 16051266], L-protein [PMID 10806386], and H-protein [PMID 10806386]. The reactions of the glycine cleavage complex are reversible, and also provide a route for glycine biosynthesis (see MetaCyc pathway glycine biosynthesis II).
